Caption: Proposed MoxY/MoxZ-mediated pathway for synthesis of quorum-sensing inducer.
Paper: Signal Mimics Derived from a Metagenomic Analysis of the Gypsy Moth Gut Microbiota  . Changhui Guan, et al. Appl Environ Microbiol. 2007 Jun;73(11):3669-3676. PMC1932686, F2
Pathway figure: Proposed MoxY/MoxZ-mediated pathway for synthesis of quorum-sensing inducer
